Data on one enzyme class from the literature (BRENDA)
Reaction: R-CHOH-R' + oxidized coenzyme F420 = R-CO-R' + reduced coenzyme F420
Substrates and products in Methanofollis liminatans: (R)-2-butanol + oxidized coenzyme F420 <=> 2-butanone + reduced coenzyme F420 [Bleicher 1991]; (S)-2-butanol + oxidized coenzyme F420 <=> 2-butanone + reduced coenzyme F420 [Bleicher 1991]; 2-butanone + reduced coenzyme F420 <=> 2-butanol + oxidized coenzyme F420 [Bleicher 1991]; 2-pentanol + oxidized coenzyme F420 <=> 2-pentanone + reduced coenzyme F420 [Bleicher 1991]; 2-pentanone + reduced coenzyme F420 <=> 2-pentanol + oxidized coenzyme F420 [Bleicher 1991]; 2-propanol + oxidized coenzyme F420 <=> 2-propanone + reduced coenzyme F420 (product: 2-propanone i.e. acetone) [Bleicher 1991]; cyclopentanol + oxidized coenzyme F420 <=> cyclopentanone + reduced coenzyme F420 [Bleicher 1991]; cyclopentanone + reduced coenzyme F420 <=> cyclopentanol + oxidized coenzyme F420 [Bleicher 1991]; the enzyme catalysed the oxidation of various secondary and cyclic alcohols to the corresponding ketones and the reverse reaction. No primary alcohols are oxidized. 1,3-butandiol, glycerol, methanol, ethanol, 1,2-ethandiol, 1 -propanol, 1-amino-2-propanol, 1-butanol, 1-pentanol, 1-hexanol and benzylalcohol are not oxidized nor are the respective aldehydes or ketones reduced [Bleicher 1991]; propanone + reduced coenzyme F420 <=> 2-propanol + oxidized coenzyme F420 (2-propanone i.e. acetone) [Bleicher 1991]
Metals and ions in Methanofollis liminatans: the enzyme contains no zinc ions [Bleicher 1991]
Inhibitors (-) in Methanofollis liminatans: 1,10-phenanthroline (5 mM, 87% inhibition) [Bleicher 1991]; 2,2'-dipyridyl (2 mM, 18% inhibition) [Bleicher 1991]; 4-hydroxymercuribenzoate (0.1 mM, complete inhibition) [Bleicher 1991]; KCl [Bleicher 1991]; no inhibition be EDTA (2-5 mM), iodoacetate (2-5 mM), or 4-hydroxymercurobenzoate (0.01-0.1 mM) [Bleicher 1991]; NaCl [Bleicher 1991]
KM in Methanofollis liminatans: 0.008 mM for reduced coenzyme F420 (pH 5.8, 37°C) [Bleicher 1991]; 0.018 mM for oxidized coenzyme F420 (pH 5.8, 37°C) [Bleicher 1991]; 0.5 mM for propanone (pH 5.8, 37°C) [Bleicher 1991]; 0.8 mM for (S)-2-butanol (pH 5.8, 37°C) [Bleicher 1991]; 1.2 mM for 2-butanol (pH 5.8, 37°C) [Bleicher 1991]; 2.01 mM for (R)-2-butanol (pH 5.8, 37°C) [Bleicher 1991]; 2.2 mM for 2-propanol (pH 5.8, 37°C) [Bleicher 1991]; 4.3 mM for Cyclopentanone (pH 5.8, 37°C) [Bleicher 1991]; 6.1 mM for Cyclopentanol (pH 5.8, 37°C) [Bleicher 1991]; 7.2 mM for 2-Pentanol (pH 5.8, 37°C) [Bleicher 1991]
kcat in Methanofollis liminatans: 1.3 s-1 for 2-Pentanone (pH 5.8, 37°C) [Bleicher 1991]; 2.1 s-1 for 2-butanone (pH 5.8, 37°C) [Bleicher 1991]; 4.4 s-1 for Cyclopentanone (pH 5.8, 37°C) [Bleicher 1991]; 12.8 s-1 for Cyclopentanol (pH 5.8, 37°C) [Bleicher 1991]; 23.1 s-1 for 2-Pentanol (pH 5.8, 37°C) [Bleicher 1991]; 38.5 s-1 for (S)-2-butanol (pH 5.8, 37°C) [Bleicher 1991]; 49 s-1 for 2-butanol (pH 5.8, 37°C) [Bleicher 1991]; 51.3 s-1 for (R)-2-butanol (pH 5.8, 37°C) [Bleicher 1991]; 85 s-1 for 2-propanol (pH 5.8, 37°C) [Bleicher 1991]; 85 s-1 for oxidized coenzyme F420 (pH 5.8, 37°C) [Bleicher 1991]; 161.5 s-1 for reduced coenzyme F420 (pH 5.8, 37°C) [Bleicher 1991]; 161.5 s-1 for propanone (pH 5.8, 37°C) [Bleicher 1991]
kcat/KM in Methanofollis liminatans: 1 mM-1 s-1 for Cyclopentanone (pH 5.8, 37°C) [Bleicher 1991]; 2.1 mM-1 s-1 for Cyclopentanol (pH 5.8, 37°C) [Bleicher 1991]; 3.2 mM-1 s-1 for 2-Pentanol (pH 5.8, 37°C) [Bleicher 1991]; 26 mM-1 s-1 for (R)-2-butanol (pH 5.8, 37°C) [Bleicher 1991]; 38.6 mM-1 s-1 for 2-propanol (pH 5.8, 37°C) [Bleicher 1991]; 40.8 mM-1 s-1 for 2-butanol (pH 5.8, 37°C) [Bleicher 1991]; 48 mM-1 s-1 for (S)-2-butanol (pH 5.8, 37°C) [Bleicher 1991]; 323 mM-1 s-1 for 2-Pentanone (pH 5.8, 37°C) [Bleicher 1991]; 4700 mM-1 s-1 for oxidized coenzyme F420 (pH 5.8, 37°C) [Bleicher 1991]; 20200 mM-1 s-1 for reduced coenzyme F420 (pH 5.8, 37°C) [Bleicher 1991]
Subunits in Methanofollis liminatans: tetramer (4 * 39000, SDS-PAGE) [Bleicher 1991]
Molecular weight in Methanofollis liminatans: 39000 Da (4 * 39000, SDS-PAGE) [Bleicher 1991]; 150000 Da (gel filtration) [Bleicher 1991]
pH optimum in Methanofollis liminatans: 6 [Bleicher 1991]
Temperature optimum in Methanofollis liminatans: 42 °C [Bleicher 1991]
Stability in Methanofollis liminatans: unstable in 40 mM phosphate or Tris-HC1 buffer at 4°C and also in low-ionic-strength buffers in which precipitation occurrs and enzyme activity is lost irreversibly. The enzyme can be stabilized by addition of 200 mM sodium sulfate and 10 mM 2-propanol to the buffer [Bleicher 1991]
Substrates and products in Methanoculleus thermophilus: 2-propanol + oxidized coenzyme F420 <=> propanone + reduced coenzyme F420 (product: propanone i.e. acetone) [Widdel 1989]; activity with ethanol or 1-propanol at the same concentration is only 0.1% compared to activity with 2-propanol. Acetaldehyde and propionaldehyde are reduced at the same rate as 2-propanone [Widdel 1989]; propanone + reduced coenzyme F420 <=> 2-propanol + oxidized coenzyme F420 (the enzyme is Si-face specific with respect to the C5 atom of coenzyme F420, 2-propanone i.e. acetone) [Klein 1996]; 1-phenylpropan-1-one + reduced coenzyme F420 -> (S)-1-phenylpropan-1-ol + oxidized coenzyme F420 (the (S)-alcohol is obtained in excellent enantiopurity (above 99% ee)) [Martin 2021]; 4-methylpentan-2-one + reduced coenzyme F420 -> (S)-4-methylpentan-2-ol + oxidized coenzyme F420 (the (S)-alcohol is obtained in excellent enantiopurity (above 99% ee)) [Martin 2021]; acetophenone + reduced coenzyme F420 -> (S)-1-phenylethanol + oxidized coenzyme F420 (the (S)-alcohol is obtained in excellent enantiopurity (above 99% ee)) [Martin 2021]; methoxyacetone + reduced coenzyme F420 -> (2S)-1-methoxypropan-2-ol + oxidized coenzyme F420 (the (S)-alcohol is obtained in excellent enantiopurity (above 99% ee)) [Martin 2021]; octan-3-one + reduced coenzyme F420 -> (S)-3-octanol + oxidized coenzyme F420 (the (S)-alcohol is obtained in excellent enantiopurity (above 99% ee)) [Martin 2021]; pentan-2-one + reduced coenzyme F420 -> (S)-2-pentanol + oxidized coenzyme F420 [Martin 2021]
Inhibitors (-) in Methanoculleus thermophilus: K2SO4 (100 mM, more than 90% inhibition) [Widdel 1989]; KCl (100 mM, more than 90% inhibition) [Widdel 1989]; Na2SO4 (100 mM, more than 90% inhibition) [Widdel 1989]
KM in Methanoculleus thermophilus: 0.25 mM for propanone (pH 4.2, 40°C) [Widdel 1989]; 2.5 mM for 2-propanol (pH 4.2, 40°C) [Widdel 1989]
Specific activity in Methanoculleus thermophilus: 110 µmol/min/mg (2-propanone, pH 4.2, 40°C) [Widdel 1989]; 176 µmol/min/mg (2-propanol, pH 4.2, 40°C) [Widdel 1989]
Expression in Methanoculleus thermophilus: up-regulated (induced by its substrate, expression is faster if H2 and CO2 are present as energy source) [Widdel 1989]
Source tissue in Methanoculleus thermophilus: culture condition:isopropanol-grown cell [Aufhammer 2004]
Subunits in Methanoculleus thermophilus: homodimer (2 * 39500, SDS-PAGE) [Widdel 1989]
Molecular weight in Methanoculleus thermophilus: 39500 Da (2 * 39500, SDS-PAGE) [Widdel 1989]; 68000 Da (gel filtration) [Widdel 1989]; 100000 Da (ultrafiltration) [Widdel 1989]
pH optimum in Methanoculleus thermophilus: 4.2 [Widdel 1989]
pH range in Methanoculleus thermophilus: 3-7 (pH 3.0: about 30% of maximal activity, pH 7.0: about 30% of maximal activity) [Widdel 1989]
pH stability in Methanoculleus thermophilus: 5.8 (activity loss of a 50fold diluted extract tested at 0-28°C is least around pH 5.8 (30% in 23 days at 23°C)) [Widdel 1989]
Thermal stability in Methanoculleus thermophilus: 55 °C (pH 5.8, the activity of a 20-fold dilution decreases to 5% within 20 min. If 100 mM potassium sulfate is present 40% of the activity is left after 20 min) [Widdel 1989]
Storage in Methanoculleus thermophilus: 4°C, almost no loss in specific activity after 1 year [Widdel 1989]
Crystal structure in Methanoculleus thermophilus: hanging drop vapor diffusion method, crystal structure of the enzyme at 1.8 A resolution in complex with a F420-acetone adduct. The position of F420and isopropanol defines the active site for hydride transfer in the interior of Adf that is completely shielded from bulk solvent. The distance of 2.9 A between the C2 atom of isopropanol and the C5 atom of F420 is optimal for hydride transfer [Aufhammer 2004]
Purification in Methanoculleus thermophilus: isolated under anaerobic conditions [Klein 1996]
Substrates and products in Methanofollis liminatans DSM 4140: (R)-2-butanol + oxidized coenzyme F420 <=> 2-butanone + reduced coenzyme F420 [Bleicher 1991]; (S)-2-butanol + oxidized coenzyme F420 <=> 2-butanone + reduced coenzyme F420 [Bleicher 1991]; 2-butanone + reduced coenzyme F420 <=> 2-butanol + oxidized coenzyme F420 [Bleicher 1991]; 2-pentanol + oxidized coenzyme F420 <=> 2-pentanone + reduced coenzyme F420 [Bleicher 1991]; the enzyme catalysed the oxidation of various secondary and cyclic alcohols to the corresponding ketones and the reverse reaction. No primary alcohols are oxidized. 1,3-butandiol, glycerol, methanol, ethanol, 1,2-ethandiol, 1 -propanol, 1-amino-2-propanol, 1-butanol, 1-pentanol, 1-hexanol and benzylalcohol are not oxidized nor are the respective aldehydes or ketones reduced [Bleicher 1991]

Enzyme: EC 1.1.98.5: secondary-alcohol dehydrogenase (coenzyme-F420).
Class: Oxidoreductases > Acting on the CH-OH group of donors > With other, known, physiological acceptors
Synonyms: ADF, F420-dependent alcohol dehydrogenase, F420-dependent secondary alcohol dehydrogenase, F420-specific sec-ADH, F420-specific secondary alcohol dehydrogenase, propane-2-ol:F420 oxidoreductase, secondary alcohol:F420 oxidoreductase
MetaCyc pathways: lactate biosynthesis (archaea)
Protein in Methanofollis liminatans: studied in [Bleicher 1991]
Names used in Methanofollis liminatans: F420-dependent alcohol dehydrogenase [Bleicher 1991]; secondary alcohol:F420 oxidoreductase [Bleicher 1991]
Protein in Methanoculleus thermophilus: studied in [Widdel 1989, Klein 1996]; adf (O93734) [Aufhammer 2004, Martin 2021]
Names used in Methanoculleus thermophilus: F420-specific sec-ADH [Widdel 1989]; F420-specific secondary alcohol dehydrogenase [Widdel 1989]; F420-dependent alcohol dehydrogenase [Klein 1996, Martin 2021]; propane-2-ol:F420 oxidoreductase [Klein 1996]; F420-dependent secondary alcohol dehydrogenase [Aufhammer 2004]; ADF [Martin 2021]
Protein in Methanofollis liminatans DSM 4140: studied in [Bleicher 1991]
Protein in Methanoculleus thermophilus DSM 3915: adf (O93734) [Aufhammer 2004]

References:
[Widdel 1989] Widdel, F.; Wolfe, R.S. Expression of secondary alcohol dehydrogenase in methanogenic bacteria and purification of the F420-specific enzyme from Methanogenium thermophilum strain TCI (1989), Arch. Microbiol., 152, 322-328.
[Bleicher 1991] Bleicher, K.; Winter, J. Purification and properties of F420- and NADP(+)-dependent alcohol dehydrogenases of Methanogenium liminatans and Methanobacterium palustre, specific for secondary alcohols (1991), Eur. J. Biochem., 200, 43-51.
[Klein 1996] Klein, A.R.; Berk, H.; Purwantini, E.; Daniels, L.; Thauer, R.K. Si-face stereospecificity at C5 of coenzyme F420 for F420-dependent glucose-6-phosphate dehydrogenase from Mycobacterium smegmatis and F420-dependent alcohol dehydrogenase from Methanoculleus thermophilicus (1996), Eur. J. Biochem., 239, 93-97.
[Aufhammer 2004] Aufhammer, S.W.; Warkentin, E.; Berk, H.; Shima, S.; Thauer, R.K.; Ermler, U. Coenzyme binding in F420-dependent secondary alcohol dehydrogenase, a member of the bacterial luciferase family (2004), Structure, 12, 361-370.
[Martin 2021] Martin, C.; Tjallinks, G.; Trajkovic, M.; Fraaije, M.W. Facile stereoselective reduction of prochiral ketones by using an F420-dependent alcohol dehydrogenase (2021), ChemBioChem, 22, 156-159 .